KEGG pathway map for Wnt signaling pathway
Identification of Critical Genes for Ovine Horn Development Based on Transcriptome during the Embryonic Period. Yuanyuan Luan, et al. Biology (Basel). 2023 Apr;12(4). PMC10136283, F7

KEGG pathway map for Wnt signaling pathway. The genes form our study are shown in red and those from previous studies are shown in yellow.

Possible Homo sapiens genes, matched automatically to the figure's text: SFRP2, SFRP4, NOTUM, NLK, APC, SMAD4, SOST, SMAD3, BAMBI, SIAH1, RBX1, STOM, RHOD, ROCK2, INVS, RYK
